# PR:Q16539

Organism: Homo sapiens
Source: iPTMnet

Substrates (phosphorylation sites) (1):
- ESR1 (estrogen receptor 1): T311 (PRO); PMID 12138194
